Candidate Homo sapiens genes, from OCR of the figure and alias matching: BRAF, CTNNB1, APC, CDKN2A, TERT, TP53, ARID1A, TET2

Caption: Model of step-wise progression in DPN-like melanoma. BRAF mutation leads to a common nevus. Subsequent CTNNB1 mutation results in the phenotypic switch to DPN. Additional genetic alterations result full transformation to DPN-like melanoma
Paper: Combined activation of MAP kinase pathway and β-catenin signaling cause deep penetrating nevi. Iwei Yeh, et al. Nat Commun. 2017;8:644. PMC5608693, F6
Pathway figure: Model of step-wise progression in DPN-like melanoma
